MIBiG BGC0000165: tiacumicin B

Organism: Dactylosporangium aurantiacum subsp. hamdenensis (NCBI taxon 703577)
Biosynthetic class: PKS, Type I
Locus: HQ011923.1, positions 6044-88527. Evidence linking the locus to the compound: Knock-out studies; Enzymatic assays
Annotation: completeness complete, quality questionable.

Compounds
tiacumicin B: also called PAR101, fidaxomicin, clostomycin B1, lipiarmicin, difimicin, OPT-80, lipiarmycin A3, dificid, dificlir; C52H74Cl2O18, 1056.4252 Da; class Macrocyclic polyketide; SMILES [H][C@]1(C\C=C(/C)\C=C(C)\[C@]([H])(O[C@@H]2OC(C)(C)[C@@H](OC(=O)C(C)C)[C@H](O)[C@@H]2O)[C@@H](CC)\C=C(C)\[C@@H](O)C\C=C\C=C(CO[C@@H]2O[C@H](C)[C@@H](OC(=O)C3=C(O)C(Cl)=C(O)C(Cl)=C3CC)[C@H](O)[C@@H]2OC)\C(=O)O1)[C@@H](C)O; bioactivity: anti-Gram-positive at 0.5 µg/mL; structure evidence: X-ray crystallography [doi:10.1021/ja109445q]; NMR [PMID 3610816]; database ids npatlas:NPA03282, pubchem:70678896

Genes, in cluster order
tiaG1 (ADU86026.1; 465 aa, - strand): putative glycosyltransferase. predicted role: biosynthetic, additional
tiaS1 (ADU85982.1; 338 aa, - strand): putative GDP-D-mannose dehydratase. predicted role: biosynthetic, additional; domains RmlD_sub_bind
tiaS2 (ADU85983.1; 402 aa, - strand): putative C-methyltransferase
tiaS3 (ADV15440.1; 332 aa, - strand): GDP-mannose 4,6-dehydratase. predicted role: biosynthetic, additional; domains RmlD_sub_bind
tiaC (ADU85984.1; 353 aa, + strand): putative branched-chain alpha keto acid dehydrogenase E1 alpha subunit
tiaD (ADU85985.1; 325 aa, + strand): putative transketolase central region. predicted role: biosynthetic, additional
tiaE (ADU85986.1; 248 aa, - strand): putative thioesterase. predicted role: biosynthetic, additional; domain order Thioesterase
tiaF (ADU85987.1; 343 aa, + strand): putative 3-oxoacyl-ACP synthase III. predicted role: biosynthetic; domains ksIII
tiaB (ADU85988.1; 1709 aa, + strand): putative iterative type I polyketide synthase. predicted role: biosynthetic; domain order PKS_KS(Hybrid-KS) - PKS_AT - PKS_DH - PKS_KR - PKS_PP
tiaG2 (ADU85989.1; 473 aa, + strand): putative glycosyltransferase. predicted role: biosynthetic, additional
tiaS4 (ADU85990.1; 343 aa, + strand): putative GDP-D-mannose dehydratase. predicted role: biosynthetic, additional; domains RmlD_sub_bind
tiaT1 (ADU85991.1; 541 aa, - strand): putative membrane transport protein. predicted role: transport
tiaI (ADU85992.1; 783 aa, - strand): putative ATP-dependent DNA helicase
tiaJ (ADU85993.1; 403 aa, + strand): putative 3-hydroxybutyryl-CoA dehydrogenase. predicted role: biosynthetic, additional
tiaK (ADU85994.1; 454 aa, + strand): putative crotonyl CoA reductase. predicted role: biosynthetic, additional; domain order PKS_ER
tiaL (ADU85995.1; 476 aa, + strand): putative propionyl-CoA carboxylase. predicted role: biosynthetic, additional
tiaP1 (ADU85996.1; 392 aa, - strand): putative cytochrome P450 hydroxylase. predicted role: biosynthetic, additional; domains p450
tiaS5 (ADU85997.1; 441 aa, + strand): putative sugar O-methyltransferase
tiaR1 (ADU85998.1; 923 aa, + strand): putative LuxR class regulator. predicted role: regulatory
tiaM (ADU85999.1; 494 aa, + strand): putative tryptophan halogenase. predicted role: biosynthetic, additional; domains Trp_halogenase
tiaS6 (ADU86000.1; 379 aa, + strand): putative O-acyltransferase. predicted role: biosynthetic, additional
tiaP2 (ADU86001.1; 399 aa, - strand): putative cytochrome P450. predicted role: biosynthetic, additional; domains p450
tiaA1 (ADU86002.1; 5229 aa, + strand): putative modular polyketide synthase. predicted role: biosynthetic; domain order PKS_AT - PKS_PP - PKS_KS(Modular-KS) - PKS_AT - PKS_KR - PKS_PP - PKS_KS(Modular-KS) - PKS_AT - PKS_DH - PKS_KR - PKS_PP - PKS_KS(Modular-KS) - PKS_AT - PKS_DH - PKS_KR - ACP - PKS_Docking_Cterm
tiaA2 (ADU86003.1; 3205 aa, + strand): putative modular polyketide synthase. predicted role: biosynthetic; domain order PKS_Docking_Nterm - PKS_KS(Modular-KS) - PKS_AT - PKS_KR - PKS_PP - PKS_KS(Modular-KS) - PKS_AT - PKS_DH - PKS_KR - ACP - PKS_Docking_Cterm
tiaA3 (ADU85981.1; 1502 aa, + strand): putative modular polyketide synthase. predicted role: biosynthetic; domain order PKS_KS(Modular-KS) - PKS_AT - PKS_KR - PKS_PP - PKS_Docking_Cterm
tiaA4 (ADU86004.1; 3461 aa, + strand): putative modular polyketide synthase. predicted role: biosynthetic; domain order PKS_Docking_Nterm - PKS_KS(Modular-KS) - PKS_AT - PKS_DH - PKS_KR - ACP - PKS_KS(Modular-KS) - PKS_AT - PKS_DH - PKS_KR - ACP - Thioesterase
tiaN (ADU86005.1; 399 aa, + strand): putative enoyl-CoA hydratase/isomerase
tiaT2 (ADU86006.1; 428 aa, + strand): putative membrane antiporter. predicted role: transport
tiaT3 (ADU86007.1; 437 aa, - strand): putative ABC transporter-related protein. predicted role: transport
tiaT4 (ADU86008.1; 584 aa, - strand): putative binding-protein-dependent transport systems inner membrane component. predicted role: transport
tiaR2 (ADU86009.1; 137 aa, + strand): putative ArsR family transcriptional regulator. predicted role: regulatory

References: PMID 21186805, PMID 21633995, doi:10.1021/ja109445q, PMID 3610816, doi:10.1128/aac.00090-10